Drug: Tolbutamide sodium, sterile
KEGG drug D06177

Properties
Formula: C12H17N2O3S. Na
Exact mass: 292.0858
Mol weight: 292.33

Efficacy
Diagnostic aid (diabetes)

Targets
ABCC8(SUR1)/KCNJ11(KIR6.2)

Pathways of the targets
ABC transporters (hsa02010)
Insulin secretion (hsa04911)
Type II diabetes mellitus (hsa04930)

Class
Antidiabetic agent
DG01508  Sulfonylurea receptor agonist
DG01734  Sulfonylurea
DG02044  Hypoglycemic agent
DG01734  Sulfonylurea

Classification
Anatomical Therapeutic Chemical (ATC) classification > A ALIMENTARY TRACT AND METABOLISM > A10 DRUGS USED IN DIABETES > A10B BLOOD GLUCOSE LOWERING DRUGS, EXCL. INSULINS > A10BB Sulfonylureas > A10BB03 Tolbutamide
Anatomical Therapeutic Chemical (ATC) classification > V VARIOUS > V04 DIAGNOSTIC AGENTS > V04C OTHER DIAGNOSTIC AGENTS > V04CA Tests for diabetes > V04CA01 Tolbutamide
Drug groups > Antidiabetic agent > DG01508  Sulfonylurea receptor agonist > DG01734  Sulfonylurea > DG00115  Tolbutamide
Drug groups > Antidiabetic agent > DG02044  Hypoglycemic agent > DG01734  Sulfonylurea > DG00115  Tolbutamide
Target-based classification of drugs > Transporters > ABC transporters > ABCC subfamily > ABCC8(SUR1)/KCNJ11(KIR6.2)

Comment
ATC code: A10BB03 V04CA01
Chemical structure group: DG00115

Cross-references
CAS: 473-41-6
PubChem: 47207835
LigandBox: D06177
